Moore2023 - Gloeocapsopsis dulcis model  (BioModels MODEL2303050001): Tryptophan metabolism
Organism: Gloeocapsopsis dulcis
2 reactions.
The model assigns no subsystems; reactions are grouped by the KEGG pathway of their KEGG reaction, so a group may be only a fragment of its pathway.

1. rxn02989 (rxn02989_c0)
   2-Amino-3-carboxymuconate semialdehyde → H2O + Quinolinate  (cytosol)

2. (S)-3-Hydroxybutanoyl-CoA:NAD+ oxidoreductase (rxn01451_c0), EC 1.1.1.211, 1.1.1.35
   NAD + (S)-3-Hydroxybutyryl-CoA ⇌ NADH + H+ + Acetoacetyl-CoA  (cytosol)